Pathway figure: Genes up-regulated and down-regulated by FGF-2 in TGFB signaling pathway
Paper: FGF-2 increases osteogenic and chondrogenic differentiation potentials of human mesenchymal stem cells by inactivation of TGF-β signaling. Tomomi Ito, et al. Cytotechnology. 2008 Jan;56(1):1-7. PMC2151969, F5
Text mining of the figure suggests these Homo sapiens genes: NODAL, SMAD2, TLX2, PITX2, GSC, HOXC8, FOS, FOXH1, VDR, JUN

Caption: Genes up-regulated and down-regulated by FGF-2 in TGF-β signaling pathway. Genes up-regulated and down-regulated by FGF-2 (Fig. ) were mapped with the TGF-β signaling pathway by Ingenuity Pathway Analysis. The red color showed up-regulated genes and green color showed down-regulated genes
